ST 1435
Homo sapiens, Comparative Toxicogenomics Database, MeSH C029167

Interactions in context:
- [Ethinyl Estradiol co-treated with ST 1435] results in increased expression of AGT protein (PMID 17519148)
- ST 1435 binds to and results in increased activity of PGR protein (PMID 20599585)
- [Ethinyl Estradiol co-treated with ST 1435] results in increased expression of SHBG protein (PMID 17519148)
